Phosphoglucomutase-2 (gene PGM2, UniProt Q96G03, HMDBP03741, locus 4p14); also called Glucose phosphomutase 2, PGM 2, Phosphodeoxyribomutase, Phosphopentomutase

Organism: Homo sapiens
EC: 5.4.2.7, 5.4.2.2
Location: Cytoplasm
General function: Involved in intramolecular transferase activity, phosphotransferases
Specific function: Catalyzes the conversion of the nucleoside breakdown products ribose-1-phosphate and deoxyribose-1-phosphate to the corresponding 5-phosphopentoses. May also catalyze the interconversion of glucose-1-phosphate and glucose-6-phosphate. Has low glucose 1,6-bisphosphate synthase activity.
Domains: PGM_PMM_I (PF02878), PGM_PMM_II (PF02879), PGM_PMM_III (PF02880), PGM_PMM_IV (PF00408)

Reactions
Glucose 1-phosphate = Glucose 6-phosphate (experimental data; R00959)
Ribose 1-phosphate = D-Ribose 5-phosphate (experimental data; R01057)
Deoxyribose 1-phosphate = Deoxyribose 5-phosphate (experimental data)
Deoxyribose 1-phosphate = Deoxyribose 5-monophosphate (experimental data; R02749)

Associated metabolites
Magnesium; Mannose 6-phosphate; alpha-D-Glucose 1,6-bisphosphate; D-Mannose 1-phosphate; Glucose 1-phosphate; Glucose 6-phosphate; Ribose 1-phosphate; D-Ribose 5-phosphate; Deoxyribose 1-phosphate; Deoxyribose 5-phosphate; Deoxyribose 5-monophosphate; 2-Deoxy-D-ribose

Pathways
2-deoxy-D-ribose 1-phosphate degradation; Amino sugar and nucleotide sugar metabolism (map00520); Galactose metabolism (map00052); Glycolysis / Gluconeogenesis (map00010); Pentose phosphate pathway (map00030); Purine metabolism (map00230); Starch and sucrose metabolism (map00500)

Gene Ontology
Biological process: glucose metabolic process; small molecule metabolic process; glycogen biosynthetic process; deoxyribose phosphate catabolic process; glycogen catabolic process
Cellular component: cytosol
Function: cation binding; magnesium ion binding; isomerase activity; intramolecular transferase activity; intramolecular transferase activity, phosphotransferases; catalytic activity; binding; metal ion binding; ion binding
Molecular function: phosphopentomutase activity; magnesium ion binding; phosphoglucomutase activity
Process: metabolic process; carbohydrate metabolic process; primary metabolic process

References
PMID 14702039, PMID 15489334, PMID 19608861, PMID 18669648, PMID 19413330, PMID 11230166, PMID 12665801, PMID 17804405